Pathway figure: Metformin's effects on melanoma cells
Paper: Metformin: Focus on Melanoma. Emilie Jaune, et al. Front Endocrinol (Lausanne). 2018;9:472. PMC6110909, Figure 2
Automatic matches of the figure's words to Homo sapiens gene names (unchecked): PRKAA1, PRKAG3, PRKAG2, PRKAB2, PRKAB1, TP53, PRKAA2, PRKAG1, STAT3

Caption: Metformin's effects on melanoma cells. Metformin induces melanoma cell death by both AMPK-dependent and -independent pathways. By an unknown mechanism, metformin induces cell cycle arrest in melanoma cells, which is responsible for the activation of autophagy, and in turn, for the activation of apoptosis, leading to melanoma cell death. In initiating melanoma cells, metformin decreased cell transformation and proliferation by inhibiting the NF-κB pathway and the inflammatory pathway.
